salicylate glucosides biosynthesis II

Organism: Arabidopsis thaliana
Source: AraCyc PMN 17

Reaction steps:
1. salicylate + dioxygen + NADH + H+ => gentisate + NAD+ + H2O (EC 1.14.13.172; RXN-10446)
   no enzyme is linked to this step in the database
2. gentisate + UDP-α-D-glucose => 2,5-dihydroxybenzoate 5-O-β-D-glucoside + UDP + H+ (EC 2.4.1; RXN-11705)
   enzyme: 2,5-DHBA UDP-glucosyltransferase, encoded by UGT89B1 (AT1G73880); activated by protocatechuate
   enzyme: 2,5-DHBA UDP-glucosyltransferase, encoded by UGT71B1 (AT3G21750); evidence: PMID 11641410. Note: UGT71B1 is a glucosyltransferase that can attach glucose to a number of hydroxylated phenolic compounds [PMID 11641410] as well as quercetins [PMID 15352060] in vitro. To date, the subcellular location of this protein has not been identified and its biological role has not been established in vivo. Nevertheless, its in vitro ability to target gentisate, a derivative of salicylate, as well quercetin indicates that it could potentially play a role in plant defense [PMID 11641410, 15352060].

Genes (4): UGT89B1, UGT71B1, AT5G03490, AT1G51210

Identifier: PWY-6623
Pathway class: Salicylate Glycosylation
References: PMID 18248508, 9573207

Summary:
General Background Salicylic acid (salicylate; SA) is an aromatic compound commonly found throughout the plant kingdom that is also found in some bacteria. In plants SA affects numerous biological and physiological processes, including plant defense (via the systematic acquired resistance system [PMID 15283665, 12873532]), allelopathy, flowering, and stomatal movement. Given its important signaling role, plants often chemically modify SA by attaching glycosyl, methyl, or other groups to SA to alters its activity, volatility, or other properties. The formation of 2,5-dihydroxybenzoate 5-O-β-D-glucoside is believed to be a detoxification response by plants to prevent the over-accumulation of toxic levels of SA. Several physiological problems can result from excess SA. For instance, in Fagopyrum esculentum high levels of SA diminish the level of H+-efflux and thus completely eliminate potassium uptake in the roots. About This Pathway 2,5-dihydroxybenzoate 5-O-β-D-glucoside has been identified as an SA-metabolite in several species to date, including Fagopyrum esculentum, Cassia absus, Picnomon acarna, and boron-deprived Helianthus annuus. Early work on the formation of 2,5-dihydroxybenzoate 5-O-β-D-glucoside in Fagopyrum esculentum identified the proper ordering of the intermediates in the pathway and suggested that the reactions were likely catalyzed by an NADH-dependent monooxygenase and a gentisic acid β-D-glucosyltransferase. These enzymes may act cooperatively based on the observation that gentisate was never found alone but was always accompanied by 2,5-dihydroxybenzoate 5-O-β-D-glucoside. Enzymatic assays performed using protein extracts from Fagopyrum esculentum indicated that the glucosyltransferase activity was SA-inducible, and that its specific activity reached a level of 48.8 pKat in extracts generated following 14 hrs of incubation. Unfortunately, neither enzyme from this species was cloned. However, an Arabidopsis glucosyltransferase capable of acting on gentisate was identified through an in vitro assay. It acts on several other compounds in vitro, so it is unclear whether this does promote the formation of 2,5-dihydroxybenzoate 5-O-β-D-glucoside in planta, however, this compound has been found in Arabidopsis plants with a mutation in UGT74F2. 2,5-dihydroxybenzoate 5-O-β-D-glucoside may not be a standard SA-metabolite in Arabidopsis, but, it appears that when the two other SA-glucosylation pathways (I and III) are blocked, Arabidopsis enzymes can detoxify SA through this alternative route [PMID 18248508]. Interestingly, although radiotracer studies indicate that this pathway does occur in plants [PMID 18248508], no plant enzyme catalyzing the conversion of salicylate to gentisate has been identified yet, despite the fact that bacterial enymzes that carry out his reaction have been characterized [PMID 9573207].
